Reaction: PMF (MNXM01) [side 1] + ubiquinone-8 (MNXM1368798) [side 1] + H(+) (MNXM1) [side 1] + formate (MNXM39) [side 2] = PMF (MNXM01) [side 2] + CO2 (MNXM13) [side 1] + ubiquinol-8 (MNXM191) [side 1]
Mass and charge balanced. Transport between compartments.
Compounds:
- PMF (MNXM01; mnx:PMF), H, charge 1, SMILES [H+]
- ubiquinone-8 (MNXM1368798; chebi:61683), C49H74O4, charge 0, SMILES COC1=C(OC)C(=O)C(C/C=C(\C)CC/C=C(\C)CC/C=C(\C)CC/C=C(\C)CC/C=C(\C)CC/C=C(\C)CC/C=C(\C)CCC=C(C)C)=C(C)C1=O
- H(+) (MNXM1; mnx:PROTON), H, charge 1, SMILES [H+]
- formate (MNXM39; chebi:15740), CHO2, charge -1, SMILES [H]C(=O)[O-]
- CO2 (MNXM13; chebi:16526), CO2, charge 0, SMILES O=C=O
- ubiquinol-8 (MNXM191; chebi:61682), C49H76O4, charge 0, SMILES COC1=C(O)C(C)=C(C/C=C(\C)CC/C=C(\C)CC/C=C(\C)CC/C=C(\C)CC/C=C(\C)CC/C=C(\C)CC/C=C(\C)CCC=C(C)C)C(O)=C1OC

The same reaction in each source database:
- BiGG: CO2 CO2 [cytosol] + Ubiquinol-8 [cytosol] + H+ [periplasm] = 2 H+ [cytosol] + Ubiquinone-8 [cytosol] + Formate [periplasm]
- ModelSEED: Formate [outside] + 2 H+ [inside] + Ubiquinone-8 [inside] = CO2 [inside] + H+ [outside] + Ubiquinol-8 [inside]

Names: Formate dehydrogenase (quinone-8) (periplasm); formate dehydrogenase (quinone-8) (periplasm); formate dehydrogenase (quinone-8); formate dehydrogenase (cytochrome)
EC numbers: 1.2.2.1 (formate dehydrogenase (cytochrome))
Source identifiers: BiGG FDH4pp_1, ModelSEED rxn08465
MetaNetX MNXR99479
